DAPK3 (death-associated protein kinase 3)
Gallus gallus, Phospho.ELM

Substrates and sites (1):
- ENSGALP00000016789: T695 SRQARQSRRSTQGVTLTDLQE; T716 AEKTIGRSRSTRTREQENEEK; S849 ERRRPREKRRSTGVSFWTQDS; PMID 11976330, 12030846, 11226254
